GINsim logical model, repository GuptaShan/Dynamic-PTENP1-miR-21-PTEN-BNM-Model: defaultID


Species
- DNA_Damage: levels 0-1. DNA_Damage is an input node marked with an auto-regulation.
- ATM: levels 0-1
- AMPK: levels 0-1
- Mdm2: levels 0-1
- p53: levels 0-1
- p53_A: levels 0-1
- p53INP1: levels 0-1
- p53_K: levels 0-1
- miR_21: levels 0-1
- PTEN: levels 0-1
- PTENP1: levels 0-1
- AKT: levels 0-1
- BMI1: levels 0-1
- p21: levels 0-1
- RKIP: levels 0-1
- Wee1: levels 0-1
- Sirt1: levels 0-1
- Wip1: levels 0-1
- Myc: levels 0-1
- mTOR1: levels 0-1
- mTOR2: levels 0-1
- RB: levels 0-1
- E2F1: levels 0-1
- Cdc25: levels 0-1
- Cdk2_CycA2: levels 0-1
- Cdk1_CycB: levels 0-1
- BCL2: levels 0-1
- BAX: levels 0-1
- Caspase3: levels 0-1
- ULK1: levels 0-1
- NFKB: levels 0-1
- YY1: levels 0-1
- EZH2: levels 0-1
- SNAIL: levels 0-1
- ZEB1: levels 0-1
- VIM1: levels 0-1
- CDH1: levels 0-1
- DRUG_RESISTANCE: levels 0-1
- CYCLE_ARREST: levels 0-1
- SENESCENCE: levels 0-1
- AUTOPHAGY: levels 0-1
- APOPTOSIS: levels 0-1
- EMT: levels 0-1

Logical rules
- DNA_Damage: level 1 if active inputs are exactly {DNA_Damage}; otherwise 0
   inputs: DNA_Damage (activates)
- ATM: level 1 if active inputs are exactly {DNA_Damage}; level 1 if active inputs are exactly {DNA_Damage, Cdc25}; level 1 if active inputs are exactly {DNA_Damage, E2F1}; level 1 if active inputs are exactly {DNA_Damage, E2F1, Cdc25}; level 1 if active inputs are exactly {DNA_Damage, Wip1}; level 1 if active inputs are exactly {DNA_Damage, Wip1, E2F1}; level 1 if active inputs are exactly {DNA_Damage, Wip1, E2F1, Cdc25}; level 1 if active inputs are exactly {DNA_Damage, BMI1}; level 1 if active inputs are exactly {DNA_Damage, BMI1, Cdc25}; level 1 if active inputs are exactly {DNA_Damage, BMI1, E2F1}; level 1 if active inputs are exactly {DNA_Damage, BMI1, E2F1, Cdc25}; level 1 if active inputs are exactly {DNA_Damage, BMI1, Wip1, E2F1}; level 1 if active inputs are exactly {DNA_Damage, BMI1, Wip1, E2F1, Cdc25}; otherwise 0
   inputs: DNA_Damage (activates), BMI1 (inhibits), Wip1 (inhibits), E2F1 (activates), Cdc25 (inhibits)
- AMPK: level 1 if active inputs are exactly {ATM}; otherwise 0
   inputs: ATM (activates), Wip1 (inhibits)
- Mdm2: level 1 if active inputs are exactly {AKT}; level 1 if active inputs are exactly {p53, AKT}; level 1 if active inputs are exactly {p53, AKT, Wip1}; otherwise 0
   inputs: ATM (inhibits), p53 (activates), PTEN (inhibits), AKT (activates), Wip1 (inhibits)
- p53: level 1 if active inputs are exactly {AMPK}; level 1 if active inputs are exactly {ATM}; level 1 if active inputs are exactly {ATM, YY1}; level 1 if active inputs are exactly {ATM, Mdm2}; level 1 if active inputs are exactly {ATM, Mdm2, YY1}; level 1 if active inputs are exactly {ATM, AMPK}; level 1 if active inputs are exactly {ATM, AMPK, YY1}; level 1 if active inputs are exactly {ATM, AMPK, Mdm2}; level 1 if active inputs are exactly {ATM, AMPK, Mdm2, YY1}; otherwise 0
   inputs: ATM (activates), AMPK (activates), Mdm2 (inhibits), YY1 (inhibits)
- p53_A: level 1 if active inputs are exactly {}; level 1 if active inputs are exactly {p53}; level 1 if active inputs are exactly {p53, p53INP1}; otherwise 0
   inputs: p53 (activates), p53INP1 (inhibits), p53_K (inhibits), Sirt1 (inhibits)
- p53INP1: level 1 if active inputs are exactly {p53_K}; level 1 if active inputs are exactly {p53_A}; level 1 if active inputs are exactly {p53_A, p53_K}; otherwise 0
   inputs: p53_A (activates), p53_K (activates)
- p53_K: level 1 if active inputs are exactly {p53}; level 1 if active inputs are exactly {p53, Wip1}; level 1 if active inputs are exactly {p53, Sirt1}; otherwise 0
   inputs: p53 (activates), p53_A (inhibits), Sirt1 (inhibits), Wip1 (inhibits)
- miR_21: level 1 if active inputs are exactly {}; level 1 if active inputs are exactly {E2F1}; level 1 if active inputs are exactly {AKT}; level 1 if active inputs are exactly {AKT, E2F1}; level 1 if active inputs are exactly {PTENP1, AKT, E2F1}; otherwise 0
   inputs: PTENP1 (inhibits), AKT (activates), E2F1 (activates)
- PTEN: level 1 if active inputs are exactly {p53_K}; level 1 if active inputs are exactly {ATM}; level 1 if active inputs are exactly {ATM, p53_K}; otherwise 0
   inputs: ATM (activates), p53_K (activates), miR_21 (inhibits), YY1 (inhibits), SNAIL (inhibits)
- PTENP1: level 1 if active inputs are exactly {PTEN}; otherwise 0
   inputs: PTEN (activates)
- AKT: level 1 if active inputs are exactly {}; level 1 if active inputs are exactly {mTOR2}; level 1 if active inputs are exactly {PTEN, mTOR2}; otherwise 0
   inputs: PTEN (inhibits), mTOR2 (activates)
- BMI1: level 1 if active inputs are exactly {}; otherwise 0
   inputs: PTEN (inhibits)
- p21: level 1 if active inputs are exactly {p53_A}; level 1 if active inputs are exactly {p53_A, Caspase3}; level 1 if active inputs are exactly {p53_A, E2F1}; level 1 if active inputs are exactly {p53_A, E2F1, Caspase3}; level 1 if active inputs are exactly {p53_A, Myc}; level 1 if active inputs are exactly {p53_A, Myc, Caspase3}; level 1 if active inputs are exactly {p53_A, Myc, E2F1}; level 1 if active inputs are exactly {p53_A, Myc, E2F1, Caspase3}; level 1 if active inputs are exactly {p53_A, BMI1}; level 1 if active inputs are exactly {p53_A, BMI1, Caspase3}; level 1 if active inputs are exactly {p53_A, BMI1, E2F1}; level 1 if active inputs are exactly {p53_A, BMI1, E2F1, Caspase3}; level 1 if active inputs are exactly {p53_A, BMI1, Myc}; level 1 if active inputs are exactly {p53_A, BMI1, Myc, Caspase3}; level 1 if active inputs are exactly {p53_A, BMI1, Myc, E2F1}; level 1 if active inputs are exactly {p53_A, BMI1, Myc, E2F1, Caspase3}; level 1 if active inputs are exactly {p53_A, AKT}; level 1 if active inputs are exactly {p53_A, AKT, Caspase3}; level 1 if active inputs are exactly {p53_A, AKT, E2F1}; level 1 if active inputs are exactly {p53_A, AKT, E2F1, Caspase3}; level 1 if active inputs are exactly {p53_A, AKT, Myc}; level 1 if active inputs are exactly {p53_A, AKT, Myc, Caspase3}; level 1 if active inputs are exactly {p53_A, AKT, Myc, E2F1}; level 1 if active inputs are exactly {p53_A, AKT, Myc, E2F1, Caspase3}; level 1 if active inputs are exactly {p53_A, AKT, BMI1}; level 1 if active inputs are exactly {p53_A, AKT, BMI1, Caspase3}; level 1 if active inputs are exactly {p53_A, AKT, BMI1, E2F1}; level 1 if active inputs are exactly {p53_A, AKT, BMI1, E2F1, Caspase3}; level 1 if active inputs are exactly {p53_A, AKT, BMI1, Myc}; level 1 if active inputs are exactly {p53_A, AKT, BMI1, Myc, Caspase3}; level 1 if active inputs are exactly {p53_A, AKT, BMI1, Myc, E2F1}; level 1 if active inputs are exactly {p53_A, AKT, BMI1, Myc, E2F1, Caspase3}; level 1 if active inputs are exactly {AMPK}; level 1 if active inputs are exactly {AMPK, Caspase3}; level 1 if active inputs are exactly {AMPK, AKT}; level 1 if active inputs are exactly {AMPK, p53_A}; level 1 if active inputs are exactly {AMPK, p53_A, Caspase3}; level 1 if active inputs are exactly {AMPK, p53_A, E2F1}; level 1 if active inputs are exactly {AMPK, p53_A, E2F1, Caspase3}; level 1 if active inputs are exactly {AMPK, p53_A, Myc}; level 1 if active inputs are exactly {AMPK, p53_A, Myc, Caspase3}; level 1 if active inputs are exactly {AMPK, p53_A, Myc, E2F1}; level 1 if active inputs are exactly {AMPK, p53_A, Myc, E2F1, Caspase3}; level 1 if active inputs are exactly {AMPK, p53_A, BMI1}; level 1 if active inputs are exactly {AMPK, p53_A, BMI1, Caspase3}; level 1 if active inputs are exactly {AMPK, p53_A, BMI1, E2F1}; level 1 if active inputs are exactly {AMPK, p53_A, BMI1, E2F1, Caspase3}; level 1 if active inputs are exactly {AMPK, p53_A, BMI1, Myc}; level 1 if active inputs are exactly {AMPK, p53_A, BMI1, Myc, Caspase3}; level 1 if active inputs are exactly {AMPK, p53_A, BMI1, Myc, E2F1}; level 1 if active inputs are exactly {AMPK, p53_A, BMI1, Myc, E2F1, Caspase3}; level 1 if active inputs are exactly {AMPK, p53_A, AKT}; level 1 if active inputs are exactly {AMPK, p53_A, AKT, Caspase3}; level 1 if active inputs are exactly {AMPK, p53_A, AKT, E2F1}; level 1 if active inputs are exactly {AMPK, p53_A, AKT, E2F1, Caspase3}; level 1 if active inputs are exactly {AMPK, p53_A, AKT, Myc}; level 1 if active inputs are exactly {AMPK, p53_A, AKT, Myc, Caspase3}; level 1 if active inputs are exactly {AMPK, p53_A, AKT, Myc, E2F1}; level 1 if active inputs are exactly {AMPK, p53_A, AKT, Myc, E2F1, Caspase3}; level 1 if active inputs are exactly {AMPK, p53_A, AKT, BMI1}; level 1 if active inputs are exactly {AMPK, p53_A, AKT, BMI1, Caspase3}; level 1 if active inputs are exactly {AMPK, p53_A, AKT, BMI1, E2F1}; level 1 if active inputs are exactly {AMPK, p53_A, AKT, BMI1, E2F1, Caspase3}; level 1 if active inputs are exactly {AMPK, p53_A, AKT, BMI1, Myc}; level 1 if active inputs are exactly {AMPK, p53_A, AKT, BMI1, Myc, Caspase3}; level 1 if active inputs are exactly {AMPK, p53_A, AKT, BMI1, Myc, E2F1}; level 1 if active inputs are exactly {AMPK, p53_A, AKT, BMI1, Myc, E2F1, Caspase3}; otherwise 0
   inputs: AMPK (activates), p53_A (activates), AKT (inhibits), BMI1 (inhibits), Myc (inhibits), E2F1 (inhibits), Caspase3 (inhibits)
- RKIP: level 1 if active inputs are exactly {p53_A}; otherwise 0
   inputs: p53_A (activates), SNAIL (inhibits)
- Wee1: level 1 if active inputs are exactly {}; otherwise 0
   inputs: AKT (inhibits)
- Sirt1: level 1 if active inputs are exactly {E2F1}; otherwise 0
   inputs: E2F1 (activates)
- Wip1: level 1 if active inputs are exactly {p53_A}; otherwise 0
   inputs: p53_A (activates)
- Myc: level 1 if active inputs are exactly {E2F1}; level 1 if active inputs are exactly {AKT}; level 1 if active inputs are exactly {AKT, E2F1}; level 1 if active inputs are exactly {AMPK}; level 1 if active inputs are exactly {AMPK, E2F1}; level 1 if active inputs are exactly {AMPK, AKT}; level 1 if active inputs are exactly {AMPK, AKT, E2F1}; otherwise 0
   inputs: AMPK (activates), AKT (activates), p21 (inhibits), RB (inhibits), E2F1 (activates)
- mTOR1: level 1 if active inputs are exactly {AKT}; level 1 if active inputs are exactly {AKT, ULK1}; level 1 if active inputs are exactly {AMPK, AKT}; otherwise 0
   inputs: AMPK (inhibits), AKT (activates), ULK1 (inhibits)
- mTOR2: level 1 if active inputs are exactly {}; level 1 if active inputs are exactly {mTOR1}; level 1 if active inputs are exactly {Sirt1}; level 1 if active inputs are exactly {Sirt1, mTOR1}; level 1 if active inputs are exactly {AKT}; level 1 if active inputs are exactly {AKT, mTOR1}; level 1 if active inputs are exactly {AKT, Sirt1}; level 1 if active inputs are exactly {AKT, Sirt1, mTOR1}; level 1 if active inputs are exactly {PTEN, AKT}; level 1 if active inputs are exactly {PTEN, AKT, mTOR1}; level 1 if active inputs are exactly {PTEN, AKT, Sirt1}; level 1 if active inputs are exactly {PTEN, AKT, Sirt1, mTOR1}; level 1 if active inputs are exactly {AMPK}; level 1 if active inputs are exactly {AMPK, mTOR1}; level 1 if active inputs are exactly {AMPK, Sirt1}; level 1 if active inputs are exactly {AMPK, AKT}; level 1 if active inputs are exactly {AMPK, AKT, mTOR1}; level 1 if active inputs are exactly {AMPK, AKT, Sirt1}; level 1 if active inputs are exactly {AMPK, AKT, Sirt1, mTOR1}; level 1 if active inputs are exactly {AMPK, PTEN, AKT}; level 1 if active inputs are exactly {AMPK, PTEN, AKT, mTOR1}; level 1 if active inputs are exactly {AMPK, PTEN, AKT, Sirt1}; level 1 if active inputs are exactly {AMPK, PTEN, AKT, Sirt1, mTOR1}; otherwise 0
   inputs: AMPK (inhibits), PTEN (inhibits), AKT (activates), Sirt1 (inhibits), mTOR1 (inhibits)
- RB: level 1 if active inputs are exactly {}; level 1 if active inputs are exactly {Cdk1_CycB}; level 1 if active inputs are exactly {Cdk2_CycA2}; level 1 if active inputs are exactly {Cdk2_CycA2, Cdk1_CycB}; level 1 if active inputs are exactly {Cdc25}; level 1 if active inputs are exactly {Cdc25, Cdk1_CycB}; level 1 if active inputs are exactly {Cdc25, Cdk2_CycA2}; otherwise 0
   inputs: Cdc25 (inhibits), Cdk2_CycA2 (inhibits), Cdk1_CycB (inhibits)
- E2F1: level 1 if active inputs are exactly {}; level 1 if active inputs are exactly {Cdc25}; level 1 if active inputs are exactly {Sirt1}; level 1 if active inputs are exactly {Sirt1, Cdc25}; level 1 if active inputs are exactly {Myc}; level 1 if active inputs are exactly {Myc, Cdc25}; level 1 if active inputs are exactly {Myc, RB}; level 1 if active inputs are exactly {Myc, RB, Cdc25}; level 1 if active inputs are exactly {Sirt1, Myc}; level 1 if active inputs are exactly {Sirt1, Myc, Cdc25}; level 1 if active inputs are exactly {Sirt1, Myc, RB}; level 1 if active inputs are exactly {Sirt1, Myc, RB, Cdc25}; level 1 if active inputs are exactly {PTEN}; level 1 if active inputs are exactly {PTEN, Cdc25}; level 1 if active inputs are exactly {PTEN, Myc}; level 1 if active inputs are exactly {PTEN, Myc, Cdc25}; level 1 if active inputs are exactly {PTEN, Myc, RB}; level 1 if active inputs are exactly {PTEN, Myc, RB, Cdc25}; level 1 if active inputs are exactly {PTEN, Sirt1, Myc}; level 1 if active inputs are exactly {PTEN, Sirt1, Myc, Cdc25}; level 1 if active inputs are exactly {PTEN, Sirt1, Myc, RB}; level 1 if active inputs are exactly {PTEN, Sirt1, Myc, RB, Cdc25}; level 1 if active inputs are exactly {ATM}; level 1 if active inputs are exactly {ATM, Cdc25}; level 1 if active inputs are exactly {ATM, Sirt1}; level 1 if active inputs are exactly {ATM, Sirt1, Cdc25}; level 1 if active inputs are exactly {ATM, Myc}; level 1 if active inputs are exactly {ATM, Myc, Cdc25}; level 1 if active inputs are exactly {ATM, Myc, RB}; level 1 if active inputs are exactly {ATM, Myc, RB, Cdc25}; level 1 if active inputs are exactly {ATM, Sirt1, Myc}; level 1 if active inputs are exactly {ATM, Sirt1, Myc, Cdc25}; level 1 if active inputs are exactly {ATM, Sirt1, Myc, RB}; level 1 if active inputs are exactly {ATM, Sirt1, Myc, RB, Cdc25}; level 1 if active inputs are exactly {ATM, PTEN}; level 1 if active inputs are exactly {ATM, PTEN, Cdc25}; level 1 if active inputs are exactly {ATM, PTEN, Myc}; level 1 if active inputs are exactly {ATM, PTEN, Myc, Cdc25}; level 1 if active inputs are exactly {ATM, PTEN, Myc, RB}; level 1 if active inputs are exactly {ATM, PTEN, Myc, RB, Cdc25}; level 1 if active inputs are exactly {ATM, PTEN, Sirt1, Cdc25}; level 1 if active inputs are exactly {ATM, PTEN, Sirt1, Myc}; level 1 if active inputs are exactly {ATM, PTEN, Sirt1, Myc, Cdc25}; level 1 if active inputs are exactly {ATM, PTEN, Sirt1, Myc, RB}; level 1 if active inputs are exactly {ATM, PTEN, Sirt1, Myc, RB, Cdc25}; otherwise 0
   inputs: ATM (activates), PTEN (inhibits), Sirt1 (inhibits), Myc (activates), RB (inhibits), Cdc25 (activates)
- Cdc25: level 1 if active inputs are exactly {}; level 1 if active inputs are exactly {AMPK}; level 1 if active inputs are exactly {ATM}; otherwise 0
   inputs: ATM (inhibits), AMPK (inhibits), PTEN (inhibits), Wee1 (inhibits)
- Cdk2_CycA2: level 1 if active inputs are exactly {Cdc25}; otherwise 0
   inputs: PTENP1 (inhibits), p21 (inhibits), Wee1 (inhibits), Cdc25 (activates)
- Cdk1_CycB: level 1 if active inputs are exactly {Cdc25}; otherwise 0
   inputs: PTEN (inhibits), p21 (inhibits), Wee1 (inhibits), Cdc25 (activates)
- BCL2: level 1 if active inputs are exactly {}; level 1 if active inputs are exactly {E2F1}; level 1 if active inputs are exactly {PTEN, E2F1}; level 1 if active inputs are exactly {p53_K}; level 1 if active inputs are exactly {p53_K, E2F1}; otherwise 0
   inputs: p53_K (inhibits), PTEN (inhibits), E2F1 (activates)
- BAX: level 1 if active inputs are exactly {p53_K}; otherwise 0
   inputs: p53_K (activates), BCL2 (inhibits)
- Caspase3: level 1 if active inputs are exactly {BAX}; level 1 if active inputs are exactly {BCL2, BAX}; level 1 if active inputs are exactly {p21, BAX}; otherwise 0
   inputs: p21 (inhibits), BCL2 (inhibits), BAX (activates)
- ULK1: level 1 if active inputs are exactly {AMPK}; otherwise 0
   inputs: AMPK (activates), mTOR1 (inhibits), mTOR2 (inhibits)
- NFKB: level 1 if active inputs are exactly {}; otherwise 0
   inputs: PTEN (inhibits), RKIP (inhibits)
- YY1: level 1 if active inputs are exactly {NFKB}; otherwise 0
   inputs: PTENP1 (inhibits), NFKB (activates)
- EZH2: level 1 if active inputs are exactly {YY1}; otherwise 0
   inputs: YY1 (activates)
- SNAIL: level 1 if active inputs are exactly {AKT, NFKB, EZH2}; otherwise 0
   inputs: AKT (activates), NFKB (activates), EZH2 (activates)
- ZEB1: level 1 if active inputs are exactly {SNAIL}; otherwise 0
   inputs: SNAIL (activates)
- VIM1: level 1 if active inputs are exactly {SNAIL, ZEB1}; otherwise 0
   inputs: SNAIL (activates), ZEB1 (activates)
- CDH1: level 1 if active inputs are exactly {}; otherwise 0
   inputs: ZEB1 (inhibits)
- DRUG_RESISTANCE: level 1 if active inputs are exactly {BCL2}; level 1 if active inputs are exactly {E2F1}; level 1 if active inputs are exactly {E2F1, BCL2}; otherwise 0
   inputs: E2F1 (activates), BCL2 (activates)
- CYCLE_ARREST: level 1 if active inputs are exactly {p21}; otherwise 0
   inputs: p21 (activates)
- SENESCENCE: level 1 if active inputs are exactly {p21, mTOR2}; otherwise 0
   inputs: p21 (activates), mTOR2 (activates)
- AUTOPHAGY: level 1 if active inputs are exactly {ULK1}; otherwise 0
   inputs: ULK1 (activates)
- APOPTOSIS: level 1 if active inputs are exactly {Caspase3}; otherwise 0
   inputs: Caspase3 (activates), ULK1 (inhibits)
- EMT: level 1 if active inputs are exactly {VIM1}; otherwise 0
   inputs: VIM1 (activates), CDH1 (inhibits)